Reaction catalysed:
- CDP-choline + a 1,2-diacyl-sn-glycerol = a 1,2-diacyl-sn-glycero-3-phosphocholine + CMP + H(+)
Rhea reactions: CDP-choline + a 1,2-diacyl-sn-glycerol = a 1,2-diacyl-sn-glycero-3-phosphocholine + CMP + H(+) (RHEA:32939); 1-O-alkyl-2-acyl-sn-glycerol + CDP-choline = a 1-O-alkyl-2-acyl-sn-glycero-3-phosphocholine + CMP + H(+) (RHEA:36179); a 1-O-alkyl-2-acetyl-sn-glycerol + CDP-choline = a 1-O-alkyl-2-acetyl-sn-glycero-3-phosphocholine + CMP + H(+) (RHEA:36183)
Cofactors recorded on its proteins: Mg(2+) (17), Mn(2+) (15)
Pathways recorded on its proteins:
- Phospholipid metabolism; phosphatidylcholine biosynthesis; phosphatidylcholine from phosphocholine (17)
- Phospholipid metabolism; phosphatidylethanolamine biosynthesis; phosphatidylethanolamine from ethanolamine (9)

Swiss-Prot proteins (17 in 10 organisms):
- Arabidopsis thaliana (Mouse-ear cress): AAPT1 (O82567), AAPT2 (O82568)
- Bos taurus (Bovine): CHPT1 (Q1LZE6)
- Danio rerio (Zebrafish) (Brachydanio rerio): chpt1 (Q7ZW02)
- Gallus gallus (Chicken): CEPT1 (Q5ZKD1), CHPT1 (Q5ZHQ5)
- Homo sapiens (Human): CEPT1 (Q9Y6K0), CHPT1 (Q8WUD6)
- Mus musculus (Mouse): Cept1 (Q8BGS7), Chpt1 (Q8C025)
- Rattus norvegicus (Rat): Cept1 (Q6AXM5), Chpt1 (Q66H21)
- Saccharomyces cerevisiae (strain ATCC 204508 / S288c) (Baker's yeast): CPT1 (P17898), EPT1 (P22140)
- Xenopus laevis (African clawed frog): cept1 (Q7ZYQ3), chpt1 (Q4KLV1)
- Xenopus tropicalis (Western clawed frog) (Silurana tropicalis): cept1 (Q28H54)

This is EC 2.7.8.2, diacylglycerol cholinephosphotransferase.
Other names: 1-alkyl-2-acetylglycerol cholinephosphotransferase; alkylacylglycerol cholinephosphotransferase; cholinephosphotransferase; phosphorylcholine--glyceride transferase
Class: Transferases (EC 2.-.-.-) > Transferring phosphorus-containing groups (EC 2.7.-.-) > Transferases for other substituted phosphate groups (EC 2.7.8.-)
Comments:
- 1-alkyl-2-acylglycerol can act as acceptor.
- Formerly EC 2.7.8.16.
